# The Uncharacterized Archaeal 8/9 TMS (UAr8/9) Family (TC 9.B.296)

Transporter Classification Database family. Class 9: Incompletely Characterized Transport Systems; subclass 9.B: Putative transport proteins.

The Uncharacterized Archaeal 8/9 TMS (UAr8/9) Family

These protein are found only in archaea. They generall are of about 300 aas and have 8 TMSs in a 4 + 4 TMS arrangement, sometimes in a 2 + 2 + 2 + 2 TMS arrangement.